Organism: Escherichia coli K-12 MG1655
General function: transmembrane transporter activity

Gene Ontology:
Function: integral component of membrane; plasma membrane; transmembrane transporter activity

Protein: Inner membrane metabolite transport protein YdjE (ydjE, b1769, UniProt P38055)